MNXR158210: Transport of HisLysIle, Extracellular

Reaction: PMF [side 1] + His-Lys-Ile [side 1] = PMF [side 2] + His-Lys-Ile [side 2]
Mass and charge balanced. Transport between compartments.
Compounds:
- PMF (MNXM01; mnx:PMF), H, charge 1, SMILES [H+]
- His-Lys-Ile (MNXM744745; chebi:164647), C18H32N6O4, charge 0, SMILES CC[C@H](C)[C@H](NC(=O)[C@H](CCCCN)NC(=O)[C@@H](N)CC1=CN=CN1)C(=O)O

The same reaction in each source database:
- BiGG HISLYSILEt (Transport of HisLysIle, Extracellular): H+ [cytosol] + Histidyl-Lysyl-Isoleucine [cytosol] = H+ [extracellular] + Histidyl-Lysyl-Isoleucine [extracellular]
- VMH HISLYSILEt: h [extracellular] + Histidyl-Lysyl-Isoleucine [extracellular] => h [cytosol] + Histidyl-Lysyl-Isoleucine [cytosol]
